MNXR133254: phosphoenolpyruvate--protein phosphotransferase

Reaction: (Z)-3-Fluoro-phosphoenolpyruvate + Protein histidine = 3-fluoropyruvic acid + Protein N-phosphohistidine
Not balanced or not checked.
EC numbers: 2.7.3.9 (phosphoenolpyruvate--protein phosphotransferase)

The same reaction in each source database:
- SABIO-RK 7179: Protein histidine + (Z)-3-Fluoro-phosphoenolpyruvate = Protein N-phosphohistidine + 3-Fluoropyruvate
